Pathway figure: Location of rare variants and mutation in ARMS/Kidins220 and interaction partners
Paper: RARE VARIANTS IN THE NEUROTROPHIN SIGNALING PATHWAY IMPLICATED IN SCHIZOPHRENIA RISK. Thorsten M. Kranz, et al. Schizophr Res. ;168(0):421-428. PMC4591185, F1

Caption: Location of rare variants and mutation in ARMS/Kidins220 and interaction partners. Two rare variants (star, Ala557Val and Ala1299Glu) and one mutation (hexagon, His1085Arg) were detected in 5 of 48 cases.
